Curated chemical-gene interactions, Comparative Toxicogenomics Database
Organism: Rattus norvegicus

The compound results in increased expression of mRNA:
- Cyp1a1, Cyp1a2 (PMID 11285323)
- Gsta2 (PMID 1394205)

The compound results in increased expression of protein:
- Cyp1a1 (PMID 11285323)

The compound results in decreased activity of protein:
- Cyp1a2 (PMID 12062927)

Interactions in context:
- the compound inhibits the reaction [CYP1A2 protein affects the metabolism of bromodichloromethane] (PMID 12062927)
- the compound promotes the reaction [CYP2B1 protein results in increased oxidation of Thiotepa] (PMID 2105156)

Compound: isosafrole (MeSH C015959)
